SynGO synapse annotation of Rpl18
Organism: Rattus norvegicus
Type: Gene Ontology causal activity model
Rationale: 18/5/2018 Pim rule: NAS_CPLX_1 rationale: Ribosomes are present in the axonal compartment (Fig.1, RL22 used as marker protein using the RiboTag mouse line; electron and fluorescence microscopy) and protein translation is shown to occur in this compartment (PMID:27321671). RL18 is a generally accepted constituent of the ribosome. No functions of RL18 are known independent from the ribosomal complex. Inference to term "ribosome (GO:0005840)" part_of "presynapse (GO:0098793)" is trivial. C_ref CC: SynGO ID #1681 ("presynaptic ribosome") P_inf CC: SynGO ID #618 P_inf CC additional: - Collins et al.(2006), PMID:16635246, consensus, prep:psd - Distler et al.(2014), PMID:25211037, Table S1, prep:synapse Complex membership: RL18 protein is a fixed member of the 60S ribosomal subunit complex. - Shown in crystal structure (PMID:28138070, see Fig.1, name: eL18) - GO annotations to "structural constituent of ribosome (GO:0003735)" (ISO and IEA). Experimental description: "PSD fractions were prepared from rat forebrains largely as previously described (4, 9)." p. 21004
Gene products: Rpl18

Annotated activities:
1. activity of Rpl18 [author statement without traceable support: PMID 15020595]
   occurs in: ribosome (part of presynapse) [PMID 15020595]